Regulon: GEMM_RNA_motif regulon
Species: Clostridium tetani E88
Database: RegPrecise 3
Biological process: Second messenger response
Effector: Cyclic diguanylate
Regulator family: RF01051
Regulog: GEMM_RNA_motif - Clostridiaceae
Regulator type: RNA regulatory element
Size: 1 genes in 1 operons
Method: comparative genomics reconstruction; positions are relative to the first gene's start codon

Regulated operons:
- Cbei_3975. Element: CACGATAAAGGCAAA... at -87 (score 58.3). Genes: Cbei_3975 (CTC00472): transglutaminase-like predicted protease.
